semaxanib
Type: synthetic organic

Targets:
1. fms related receptor tyrosine kinase 1 [FLT1] (inhibitor, inhibition; pIC50 8.1; human; PMID 10882357)
2. kinase insert domain receptor [KDR] (inhibitor, inhibition; pIC50 6.7; human; PMID 10882357)
3. KIT proto-oncogene, receptor tyrosine kinase [KIT] (inhibitor, inhibition; pIC50 6.4; human; PMID 10882357)
4. platelet derived growth factor receptor beta [PDGFRB] (inhibitor, inhibition; pIC50 6.2; human; PMID 10882357)